3,3'-Bipyridine-2,2',5,5',6,6'-hexol
KEGG compound C20381

[Properties]
Formula: C10H8N2O6
Exact mass: 252.0382
Mol weight: 252.18

[Reactions]
3,3'-Bipyridine-2,2',5,5',6,6'-hexol + NAD+ <=> Blue pigment + NADH + H+ (R10131, EC 1.1.1.328)
3,3'-Bipyridine-2,2',5,5',6,6'-hexol + NADP+ <=> Blue pigment + NADPH + H+ (R10132, EC 1.1.1.328)

[Pathways]
Nicotinate and nicotinamide metabolism (map00760)
Microbial metabolism in diverse environments (map01120)

[Cross-references]
PubChem: 163312119
